One subsystem of Feist2007_EcMetabol_flux2 (BioModels MODEL3023641273), a genome-scale metabolic model of Escherichia coli: 162 reactions and 139 genes.

reaction | equation | compartment | EC | gene rule | PMID
acyl carrier protein synthase | apoprotein acyl carrier protein RHO + CoA -> acyl carrier protein + H + Adenosine 3 5 bisphosphate | cytosol | 2.7.8.7 | acpS or acpT | -
4 amino 4 deoxychorismate synthase | chorismate + L Glutamine -> 4 amino 4 deoxychorismate + L Glutamate | cytosol | 2.6.1.85 | pabA and pabB | -
4 aminobenzoate synthase | 4 amino 4 deoxychorismate -> 4 Aminobenzoate + H + Pyruvate | cytosol | 4.1.3.38 | pabC | -
dihydropteroate synthase | 4 Aminobenzoate + 6 hydroxymethyl dihydropterin pyrophosphate -> Dihydropteroate + Diphosphate | cytosol | 2.5.1.15 | folP | -
dihydrofolate synthase | ATP + Dihydropteroate + L Glutamate -> ADP + 7 8 Dihydrofolate + H + Phosphate | cytosol | 6.3.2.12 | folC | -
dihydrofolate reductase | 7 8 Dihydrofolate + H + Nicotinamide adenine dinucleotide phosphate reduced <-> NADP+ + 5 6 7 8 Tetrahydrofolate | cytosol | 1.5.1.3 | folM or folA | -
1 deoxy D xylulose 5 phosphate synthase | Glyceraldehyde 3 phosphate + H + Pyruvate -> CO2 + 1 deoxy D xylulose 5 phosphate | cytosol | 2.2.1.7 | dxs | -
1 deoxy D xylulose reductoisomerase | 1 deoxy D xylulose 5 phosphate + H + Nicotinamide adenine dinucleotide phosphate reduced -> 2 C methyl D erythritol 4 phosphate + NADP+ | cytosol | 1.1.1.267 | dxr | -
2 C methyl D erythritol 4 phosphate cytidylyltransferase | 2 C methyl D erythritol 4 phosphate + CTP + H -> 4 cytidine 5 diphospho 2 C methyl D erythritol + Diphosphate | cytosol | 2.7.7.60 | ispD | -
4 cytidine 5 diphospho 2 C methyl D erythritol kinase | 4 cytidine 5 diphospho 2 C methyl D erythritol + ATP -> 2 phospho 4 cytidine 5 diphospho 2 C methyl D erythritol + ADP + H | cytosol | 2.7.1.148 | ispE | -
2 C methyl D erythritol 2 4 cyclodiphosphate synthase | 2 phospho 4 cytidine 5 diphospho 2 C methyl D erythritol -> 2 C methyl D erythritol 2 4 cyclodiphosphate + CMP | cytosol | 4.6.1.12 | ispF | -
2C methyl D erythritol 2 4 cyclodiphosphate dehydratase | 2 C methyl D erythritol 2 4 cyclodiphosphate + Nicotinamide adenine dinucleotide reduced -> 1 hydroxy 2 methyl 2 E butenyl 4 diphosphate + H2O + NAD+ | cytosol | - | ispG | -
1 hydroxy 2 methyl 2 E butenyl 4 diphosphate reductase dmpp | H + 1 hydroxy 2 methyl 2 E butenyl 4 diphosphate + Nicotinamide adenine dinucleotide reduced -> Dimethylallyl diphosphate + H2O + NAD+ | cytosol | 1.17.1.2 | ispH | -
dimethylallyltranstransferase | Dimethylallyl diphosphate + Isopentenyl diphosphate -> Geranyl diphosphate + Diphosphate | cytosol | 2.5.1.1 | ispA | -
geranyltranstransferase | Geranyl diphosphate + Isopentenyl diphosphate -> Farnesyl diphosphate + Diphosphate | cytosol | 2.5.1.10 | ispA | -
Heme O synthase | Farnesyl diphosphate + H2O + Protoheme -> Heme O + Diphosphate | cytosol | 2.5.1.- | cyoE | -
Octaprenyl pyrophosphate synthase | Farnesyl diphosphate + 5 Isopentenyl diphosphate -> all trans Octaprenyl diphosphate + 5 Diphosphate | cytosol | 2.5.1.90 | ispB | -
1 4 dihydroxy 2 naphthoate octaprenyltransferase | 1 4 Dihydroxy 2 naphthoate + H + all trans Octaprenyl diphosphate -> 2 Demethylmenaquinol 8 + CO2 + Diphosphate | cytosol | 2.5.1.74 | menA | -
S adenosylmethione2 demthylmenaquinole methyltransferase menaquinone 8 | 2 Demethylmenaquinol 8 + S Adenosyl L methionine -> S Adenosyl L homocysteine + H + Menaquinol 8 | cytosol | 2.1.1.163 | ubiE | -
Hydroxybenzoate octaprenyltransferase | 4 Hydroxybenzoate + all trans Octaprenyl diphosphate -> 3 Octaprenyl 4 hydroxybenzoate + Diphosphate | cytosol | 2.5.1.39 | ubiA | -
Octaprenyl hydroxybenzoate decarboxylase | 3 Octaprenyl 4 hydroxybenzoate + H -> 2 Octaprenylphenol + CO2 | cytosol | 4.1.1.98 | ubiD or ubiX | -
2 Octaprenylphenol hydroxylase | 2 Octaprenylphenol + 0.5 O2 -> 2 Octaprenyl 6 hydroxyphenol | cytosol | - | ubiB | -
2 octaprenyl 6 hydroxyphenol methylase | 2 Octaprenyl 6 hydroxyphenol + S Adenosyl L methionine -> 2 Octaprenyl 6 methoxyphenol + S Adenosyl L homocysteine + H | cytosol | 2.1.1.222 | ubiG | -
2 octaprenyl 6 methoxyphenol hydroxylase | 2 Octaprenyl 6 methoxyphenol + 0.5 O2 -> 2 Octaprenyl 6 methoxy 1 4 benzoquinol | cytosol | - | ubiH | -
2 Octaprenyl 6 methoxy benzoquinol methylase | 2 Octaprenyl 6 methoxy 1 4 benzoquinol + S Adenosyl L methionine -> 2 Octaprenyl 3 methyl 6 methoxy 1 4 benzoquinol + S Adenosyl L homocysteine + H | cytosol | 2.1.1.201 | ubiE | -
2 Octaprenyl 3 methyl 6 methoxy 1 4 benzoquinol hydroxylase | 2 Octaprenyl 3 methyl 6 methoxy 1 4 benzoquinol + 0.5 O2 -> 2 Octaprenyl 3 methyl 5 hydroxy 6 methoxy 1 4 benzoquinol | cytosol | - | ubiF | -
3 Dimethylubiquinonol 3 methyltransferase | 2 Octaprenyl 3 methyl 5 hydroxy 6 methoxy 1 4 benzoquinol + S Adenosyl L methionine -> S Adenosyl L homocysteine + H + Ubiquinol 8 | cytosol | 2.1.1.64 | ubiG | -
2 Octaprenyl 3 methyl 6 methoxy 1 4 benzoquinol hydroxylase anaerobic | 2 Octaprenyl 3 methyl 6 methoxy 1 4 benzoquinol + 2 ATP + 3 H2O + NAD+ -> 2 Octaprenyl 3 methyl 5 hydroxy 6 methoxy 1 4 benzoquinol + 2 ADP + 3 H + Nicotinamide adenine dinucleotide reduced + 2 Phosphate | cytosol | - | - | -
2 octaprenyl 6 methoxyphenol hydroxylase anaerobic | 2 Octaprenyl 6 methoxyphenol + 2 ATP + 3 H2O + NAD+ -> 2 Octaprenyl 6 methoxy 1 4 benzoquinol + 2 ADP + 3 H + Nicotinamide adenine dinucleotide reduced + 2 Phosphate | cytosol | - | - | -
2 Octaprenylphenol hydroxylase anaerobic | 2 Octaprenylphenol + 2 ATP + 3 H2O + NAD+ -> 2 Octaprenyl 6 hydroxyphenol + 2 ADP + 3 H + Nicotinamide adenine dinucleotide reduced + 2 Phosphate | cytosol | - | - | -
Undecaprenyl diphosphate synthase | Farnesyl diphosphate + 8 Isopentenyl diphosphate -> 8 Diphosphate + Undecaprenyl diphosphate | cytosol | 2.5.1, 2.5.1.31, 2.5.1. | ispU | -
isopentenyl diphosphate D isomerase | Isopentenyl diphosphate <-> Dimethylallyl diphosphate | cytosol | 5.3.3.2 | idi | -
1 hydroxy 2 methyl 2 E butenyl 4 diphosphate reductase ipdp | H + 1 hydroxy 2 methyl 2 E butenyl 4 diphosphate + Nicotinamide adenine dinucleotide reduced -> H2O + Isopentenyl diphosphate + NAD+ | cytosol | 1.17.1.2 | ispH | -
Pyridoxine 5 phosphate synthase | 1 deoxy D xylulose 5 phosphate + NAD+ + O Phospho 4 hydroxy L threonine -> CO2 + H + 2 H2O + Nicotinamide adenine dinucleotide reduced + Pyridoxine 5 phosphate + Phosphate | cytosol | - | pdxA and pdxJ | -
pyridoxine 5 phosphate oxidase anaerboic | NAD+ + Pyridoxine 5 phosphate -> H + Nicotinamide adenine dinucleotide reduced + Pyridoxal 5 phosphate | cytosol | - | - | -
D alanine transaminase | D Alanine + Pyridoxal 5 phosphate -> Pyridoxamine 5 phosphate + Pyruvate | cytosol | - | glyA or ltaE | -
hypothetical enyme | H2O + Pyridoxamine 5 phosphate -> Phosphate + Pyridoxamine | cytosol | 3.1.3.74 | - | -
pyridoxamine kinase | ATP + Pyridoxamine -> ADP + H + Pyridoxamine 5 phosphate | cytosol | 2.7.1.35 | pdxK | -
pyridoxamine 5 phosphate oxidase | H2O + O2 + Pyridoxamine 5 phosphate -> Hydrogen peroxide + Ammonium + Pyridoxal 5 phosphate | cytosol | 1.4.3.5 | pdxH | -
alanine transaminase | L Alanine + Pyridoxal 5 phosphate -> Pyridoxamine 5 phosphate + Pyruvate | cytosol | - | ltaE or glyA | -
Pyridoxal 5 phosphate phosphatase | H2O + Pyridoxal 5 phosphate -> Phosphate + Pyridoxal | cytosol | 3.1.3.74 | - | -
pyridoxal kinase | ATP + Pyridoxal -> ADP + H + Pyridoxal 5 phosphate | cytosol | 2.7.1.35 | pdxK or pdxY | -
pyridoxine 5 phosphate oxidase | O2 + Pyridoxine 5 phosphate -> Hydrogen peroxide + Pyridoxal 5 phosphate | cytosol | 1.4.3.5 | pdxH | -
Pyridoxine 5 phosphate phosphatase | H2O + Pyridoxine 5 phosphate -> Phosphate + Pyridoxine | cytosol | 3.1.3.74 | - | -
pyridoxine kinase | ATP + Pyridoxine -> ADP + H + Pyridoxine 5 phosphate | cytosol | 2.7.1.35 | pdxK | -
thiazole phosphate synthesis | ATP + L Cysteine + 1 deoxy D xylulose 5 phosphate + L Tyrosine -> 4 Hydroxy benzyl alcohol + 4 Methyl 5 2 phosphoethyl thiazole + L Alanine + AMP + CO2 + H + H2O + Diphosphate | cytosol | - | iscS and thiF and (thiH and thiG) and thiI and thiS | -
thiamine phosphate diphosphorylase | 2 Methyl 4 amino 5 hydroxymethylpyrimidine diphosphate + 4 Methyl 5 2 phosphoethyl thiazole + H -> Diphosphate + Thiamin monophosphate | cytosol | 2.5.1.3 | thiE | -
thiamine phosphate kinase | ATP + Thiamin monophosphate -> ADP + Thiamine diphosphate | cytosol | 2.7.4.16 | thiL | -
2 oxoglutarate decarboxylase | 2 Oxoglutarate + H + Thiamine diphosphate -> CO2 + Succinate semialdehyde thiamin diphosphate anion | cytosol | 4.1.1.71 | menD | -
2 succinyl 6 hydroxy 2 4 cyclohexadiene 1 carboxylate synthase | Isochorismate + Succinate semialdehyde thiamin diphosphate anion -> 2 Succinyl 6 hydroxy 2 4 cyclohexadiene 1 carboxylate + Pyruvate + Thiamine diphosphate | cytosol | - | menD | -
O succinylbenzoate CoA synthase | 2 Succinyl 6 hydroxy 2 4 cyclohexadiene 1 carboxylate -> H2O + o Succinylbenzoate | cytosol | 4.2.1.113 | menC | -
o succinylbenzoate CoA ligase | ATP + CoA + o Succinylbenzoate -> AMP + Diphosphate + O Succinylbenzoyl CoA | cytosol | 6.2.1.26 | menE | -
naphthoate synthase | O Succinylbenzoyl CoA -> CoA + 1 4 Dihydroxy 2 naphthoate | cytosol | 4.1.3.36 | menB | -
thiamin pyrophosphatase | H2O + Thiamine diphosphate -> H + Phosphate + Thiamin monophosphate | cytosol | 3.6.1.15 | nudJ | -
8 amino 7 oxononanoate synthase | L Alanine + H + Pimeloyl CoA <-> 8 Amino 7 oxononanoate + CO2 + CoA | cytosol | 2.3.1.47 | bioF | -
adenosylmethionine 8 amino 7 oxononanoate transaminase | 8 Amino 7 oxononanoate + S Adenosyl L methionine <-> S Adenosyl 4 methylthio 2 oxobutanoate + 7 8 Diaminononanoate | cytosol | 2.6.1.62 | bioA | -
dethiobiotin synthase | ATP + CO2 + 7 8 Diaminononanoate -> ADP + Dethiobiotin + 3 H + Phosphate | cytosol | 6.3.3.3 | bioD | -
Biotin synthase | S Adenosyl L methionine + Dethiobiotin + Sulfur S -> Biotin + 5 Deoxyadenosine + H + L Methionine | cytosol | 2.8.1.6 | bioB | -
5 deoxyadenosine nuclosidase | 5 Deoxyadenosine + H2O -> 5 deoxyribose + Adenine | cytosol | - | mtn | -
gamma glutamylcysteine synthetase | ATP + L Cysteine + L Glutamate -> ADP + gamma L Glutamyl L cysteine + H + Phosphate | cytosol | 6.3.2.2 | gshA | -
glutathione synthetase | ATP + gamma L Glutamyl L cysteine + Glycine -> ADP + Reduced glutathione + H + Phosphate | cytosol | 6.3.2.3 | gshB | -
formaldehyde glutathione ligase spontaneous | Formaldehyde + Reduced glutathione <-> hydroxymethylglutathione | cytosol | 4.4.1.22 | none (spontaneous) | -
formaldehyde dehydrogenase | hydroxymethylglutathione + NAD+ <-> S Formylglutathione + H + Nicotinamide adenine dinucleotide reduced | cytosol | 1.1.1, 1.1.1.284 | frmA | -
S Formylglutathione hydralase | S Formylglutathione + H2O -> Formate + Reduced glutathione + H | cytosol | 3.1.2.12 | frmB or yeiG | -
glutathione oxidoreductase | Oxidized glutathione + H + Nicotinamide adenine dinucleotide phosphate reduced <-> 2 Reduced glutathione + NADP+ | cytosol | 1.8.1.7 | gor | -
Glutamyl tRNA synthetase | ATP + L Glutamate + tRNA Glu R -> AMP + L Glutamyl tRNA Glu + Diphosphate | cytosol | 6.1.1.17 | gltX | -
glutamyl tRNA reductase | L Glutamyl tRNA Glu + H + Nicotinamide adenine dinucleotide phosphate reduced -> L Glutamate 1 semialdehyde + NADP+ + tRNA Glu R | cytosol | 1.2.1.70 | hemA | -
glutamate 1 semialdehyde aminotransferase | L Glutamate 1 semialdehyde <-> 5 Amino 4 oxopentanoate | cytosol | 5.4.3.8 | hemL | -
porphobilinogen synthase | 2 5 Amino 4 oxopentanoate -> H + 2 H2O + Porphobilinogen | cytosol | 4.2.1.24 | hemB | -
hydroxymethylbilane synthase | H2O + 4 Porphobilinogen -> Hydroxymethylbilane + 4 Ammonium | cytosol | 4.3.1.8 | hemC | -
uroporphyrinogen III synthase | Hydroxymethylbilane -> H2O + Uroporphyrinogen III | cytosol | 4.2.1.75 | hemD | -
uroporphyrinogen methyltransferase | 2 S Adenosyl L methionine + Uroporphyrinogen III -> 2 S Adenosyl L homocysteine + dihydrosirohydrochlorin + H | cytosol | 2.1.1.107 | hemX or cysG | -
sirohydrochlorin dehydrogenase NAD | dihydrosirohydrochlorin + NAD+ -> H + Nicotinamide adenine dinucleotide reduced + sirohydrochlorin | cytosol | 1.3.1.76 | cysG | -
sirohydrochlorin ferrochetalase | Fe2 + sirohydrochlorin -> 3 H + Siroheme | cytosol | 4.99.1.4 | cysG | -
uroporphyrinogen decarboxylase uroporphyrinogen III | 4 H + Uroporphyrinogen III -> 4 CO2 + Coproporphyrinogen III | cytosol | 4.1.1.37 | hemE | -
coproporphyrinogen oxidase O2 required | Coproporphyrinogen III + 2 H + O2 -> 2 CO2 + 2 H2O + Protoporphyrinogen IX | cytosol | 1.3.3.3 | hemF | -
protoporphyrinogen oxidase aerobic | 1.5 O2 + Protoporphyrinogen IX -> 3 H2O + Protoporphyrin | cytosol | 1.3.3.4 | hemG | -
Ferrochelatase | Fe2 + Protoporphyrin -> 2 H + Protoheme | cytosol | 4.99.1.1 | hemH | -
protoporphyrinogen oxidase anaerobic | 3 Fumarate + Protoporphyrinogen IX -> Protoporphyrin + 3 Succinate | cytosol | 1.3.3.4 | hemG | -
Oxygen Independent coproporphyrinogen III oxidase | 2 S Adenosyl L methionine + Coproporphyrinogen III -> 2 CO2 + 2 5 Deoxyadenosine + 2 L Methionine + Protoporphyrinogen IX | cytosol | 1.3.98.3, 1.3.99.22 | hemN | -
O Phospho 4 hydroxy L threonine2 oxoglutarate aminotransferase | L Glutamate + 2 Oxo 3 hydroxy 4 phosphobutanoate <-> 2 Oxoglutarate + O Phospho 4 hydroxy L threonine | cytosol | 2.6.1.52 | serC | -
4 Hydroxy L threonine synthase | H2O + O Phospho 4 hydroxy L threonine -> 4 Hydroxy L threonine + Phosphate | cytosol | 4.2.3, 4.2.3.1 | thrC | -
4 amino 2 methyl 5 phosphomethylpyrimidine synthetase | 5 amino 1 5 phospho D ribosyl imidazole + H2O + NAD+ -> 4 Amino 2 methyl 5 phosphomethylpyrimidine + 2 Formate + 3 H + Nicotinamide adenine dinucleotide reduced | cytosol | - | thiC | -
phosphomethylpyrimidine kinase | 4 Amino 2 methyl 5 phosphomethylpyrimidine + ATP -> 2 Methyl 4 amino 5 hydroxymethylpyrimidine diphosphate + ADP | cytosol | 2.7.4.7 | thiD | -
2 Methyl 4 amino 5 hydroxymethylpyrimidine diphosphatase | 2 Methyl 4 amino 5 hydroxymethylpyrimidine diphosphate + H2O -> 4 Amino 2 methyl 5 phosphomethylpyrimidine + H + Phosphate | cytosol | - | cof or nudJ | -
aspartate 1 decarboxylase | L Aspartate + H -> beta Alanine + CO2 | cytosol | 4.1.1.11 | panD | -
pantothenate synthase | beta Alanine + ATP + R Pantoate -> AMP + H + R Pantothenate + Diphosphate | cytosol | 6.3.2.1 | panC | -
pantothenate kinase | ATP + R Pantothenate -> D 4 Phosphopantothenate + ADP + H | cytosol | 2.7.1.33 | coaA | -
phosphopantothenate cysteine ligase | D 4 Phosphopantothenate + CTP + L Cysteine -> N R 4 Phosphopantothenoyl L cysteine + CMP + H + Diphosphate | cytosol | 6.3.2.5 | dfp | -
phosphopantothenoylcysteine decarboxylase | N R 4 Phosphopantothenoyl L cysteine + H -> CO2 + Pantetheine 4 phosphate | cytosol | 4.1.1.36 | dfp | -
pantetheine phosphate adenylyltransferase | ATP + H + Pantetheine 4 phosphate -> Dephospho CoA + Diphosphate | cytosol | 2.7.7.3 | coaD | -
dephospho CoA kinase | ATP + Dephospho CoA -> ADP + CoA + H | cytosol | 2.7.1.24 | coaE | -
triphosphoribosyl dephospho CoA synthase | ATP + Dephospho CoA -> 2 5 triphosphoribosyl 3 dephospho CoA + Adenine | cytosol | 2.4.2.52 | citG | -
L aspartate oxidase | L Aspartate + Ubiquinone 8 -> H + Iminoaspartate + Ubiquinol 8 | cytosol | - | nadB | -
quinolinate synthase | Dihydroxyacetone phosphate + Iminoaspartate -> 2 H2O + Phosphate + Quinolinate | cytosol | 2.5.1.72 | nadA | -
nicotinate nucleotide diphosphorylase carboxylating | 2 H + 5 Phospho alpha D ribose 1 diphosphate + Quinolinate -> CO2 + Nicotinate D ribonucleotide + Diphosphate | cytosol | 2.4.2.19 | nadC | -
Nicotinate nucleotide dimethylbenzimidazole phosphoribosyltransferase | 5 6 Dimethylbenzimidazole + Nicotinate D ribonucleotide -> N1 5 Phospho alpha D ribosyl 5 6 dimethylbenzimidazole + H + Nicotinate | cytosol | 2.4.2.21 | cobT | -
alpha ribazole 5 phosphate phosphatase | N1 5 Phospho alpha D ribosyl 5 6 dimethylbenzimidazole + H2O -> Phosphate + N1 alpha D ribosyl 5 6 dimethylbenzimidazole | cytosol | 3.1.3.73 | cobC | -
Adenosylcobalamin 5 phosphate synthase | Adenosine GDP cobinamide + N1 alpha D ribosyl 5 6 dimethylbenzimidazole -> Adenosylcobalamin + GMP + H | cytosol | 2.7.8.26 | cobS | -
cob I alamin adenosyltransferase | ATP + Cob I alamin + H <-> Adenosylcobalamin + Inorganic triphosphate | cytosol | 2.5.1.17 | btuR | -
Cobinamide adenyltransferase | ATP + Cobinamide + H <-> Adenosyl cobinamide + Inorganic triphosphate | cytosol | 2.5.1.17 | btuR | -
Adenosyl cobinamide kinase | Adenosyl cobinamide + ATP -> Adenosyl cobinamide phosphate + ADP + H | cytosol | 2.7.1.156 | cobU | -
Adenosyl cobinamide phosphate guanyltransferase | Adenosyl cobinamide phosphate + GTP + H -> Adenosine GDP cobinamide + Diphosphate | cytosol | 2.7.7.62 | cobU | -
nicotinic acid mononucleotide pyrophosphorylase | ATP + H2O + Nicotinate + 5 Phospho alpha D ribose 1 diphosphate -> ADP + Nicotinate D ribonucleotide + Phosphate + Diphosphate | cytosol | 2.4.2.11 | pncB | -
L aspartate oxidase | L Aspartate + Menaquinone 8 -> H + Iminoaspartate + Menaquinol 8 | cytosol | - | nadB | -
L aspartate oxidase | L Aspartate + Fumarate -> H + Iminoaspartate + Succinate | cytosol | 1.5.99 | nadB | -
L aspartate oxidase | L Aspartate + O2 -> H + Hydrogen peroxide + Iminoaspartate | cytosol | 1.4.3.16 | nadB | -
Biotin sulfoxide reductase | d biotin d sulfoxide + H + Nicotinamide adenine dinucleotide reduced -> Biotin + H2O + NAD+ | cytosol | - | bisC | -
Biotin sulfoxide reductase | d biotin d sulfoxide + H + Nicotinamide adenine dinucleotide phosphate reduced -> Biotin + H2O + NADP+ | cytosol | 1.-.-.- | bisC | -
Chorismate pyruvate lyase | chorismate -> 4 Hydroxybenzoate + Pyruvate | cytosol | 4.1.3.40 | ubiC | -
3 4 Dihydroxy 2 butanone 4 phosphate synthase | D Ribulose 5 phosphate -> 3 4 dihydroxy 2 butanone 4 phosphate + Formate + H | cytosol | 4.1.99.12 | ribB | -
riboflavin synthase | 4 1 D Ribitylamino 5 aminouracil + 3 4 dihydroxy 2 butanone 4 phosphate -> 6 7 Dimethyl 8 1 D ribityl lumazine + 2 H2O + Phosphate | cytosol | 2.5.1.9 | ribC | -
riboflavin synthase | 2 6 7 Dimethyl 8 1 D ribityl lumazine -> 4 1 D Ribitylamino 5 aminouracil + Riboflavin | cytosol | 2.5.1.9 | ribE | -
flavin reductase | H + Nicotinamide adenine dinucleotide phosphate reduced + Riboflavin -> NADP+ + Reduced riboflavin | cytosol | 1.5.1.30 | (cysI and cysJ) or fre | -
flavin reductase NAD | H + Nicotinamide adenine dinucleotide reduced + Riboflavin -> NAD+ + Reduced riboflavin | cytosol | 1.5.1.30 | fre | -
riboflavin kinase | ATP + Riboflavin -> ADP + FMN + H | cytosol | 2.7.1.26 | ribF | -
FMN adenylyltransferase | ATP + FMN + H -> FAD + Diphosphate | cytosol | 2.7.7.2 | ribF | -
FMN reductase | FMN + H + Nicotinamide adenine dinucleotide reduced -> Reduced FMN + NAD+ | cytosol | 1.5.1.-, 1.5.1.36, 1.5.1.39 | ssuE or fre | -
FMN reductase | FMN + H + Nicotinamide adenine dinucleotide phosphate reduced -> Reduced FMN + NADP+ | cytosol | 1.5.1.-, 1.5.1.38, 1.5.1.39 | ssuE or (cysI and cysJ) or fre | -
2 3 dihydroxybenzoylserine hydrolase | 2 3 dihydroxybenzoylserine + H2O -> 2 3 Dihydroxybenzoate + L Serine | cytosol | - | - | -
2 3 dihydro 2 3 dihydroxybenzoate dehydrogenase | 2 3 Dihydro 2 3 dihydroxybenzoate + NAD+ <-> 2 3 Dihydroxybenzoate + H + Nicotinamide adenine dinucleotide reduced | cytosol | 1.3.1.28 | entA | -
2 3 dihydroxybenzoate adenylate synthase | 2 3 Dihydroxybenzoate + ATP + H -> 2 3 Dihydroxybenzoyl adenylate + Diphosphate | cytosol | 2.7.7.58 | entE | -
enterochelin synthase | 3 2 3 Dihydroxybenzoyl adenylate + 3 L seryl AMP -> 6 AMP + Enterochelin + 9 H | cytosol | - | entD | -
L seryl adenylate synthase | ATP + H + L Serine <-> Diphosphate + L seryl AMP | cytosol | - | entF | -
1 Deoxy D xylulose kinase | ATP + 1 deoxy D xylulose -> ADP + 1 deoxy D xylulose 5 phosphate + H | cytosol | 2.7.1 | xylB | - Closed in the default model.
Erythrose 4 phosphate dehydrogenase | D Erythrose 4 phosphate + H2O + NAD+ <-> 4 Phospho D erythronate + 2 H + Nicotinamide adenine dinucleotide reduced | cytosol | 1.2.1.72 | epd | -
Erythronate 4 phosphate 4per dehydrogenase | 4 Phospho D erythronate + NAD+ <-> H + Nicotinamide adenine dinucleotide reduced + 2 Oxo 3 hydroxy 4 phosphobutanoate | cytosol | 1.1.1.290 | pdxB | -
FAD reductase | FAD + H + Nicotinamide adenine dinucleotide reduced -> FADH2 + NAD+ | cytosol | 1.5.1.36, 1.5.1.37, 1.5.1.45 | fre | -
FAD reductase | FAD + H + Nicotinamide adenine dinucleotide phosphate reduced -> FADH2 + NADP+ | cytosol | 1.5.1.30, 1.5.1.45 | cysI and cysJ | -
Fe III reduction | FADH2 + 2 Fe3 -> FAD + 2 Fe2 + 2 H | cytosol | - | fre | -
GDP diphosphokinase | ATP + GDP -> AMP + H + Guanosine 3 5 bis diphosphate | cytosol | 2.7.6.5 | relA or spoT | -
guanosine 3 5 bis diphosphate 3 diphosphatase | H2O + Guanosine 3 5 bis diphosphate -> GDP + Diphosphate | cytosol | 3.1.7.2 | spoT | -
glutathione hydralase periplasmic | Reduced glutathione + H2O -> Cys Gly + L Glutamate | periplasm | 3.4.19, 3.4.19.13 | ggt | -
GTP cyclohydrolase I | GTP + H2O -> 2 Amino 4 hydroxy 6 erythro 1 2 3 trihydroxypropyl dihydropteridine triphosphate + Formate + H | cytosol | 3.5.4.16 | folE | -
dihydroneopterin triphosphate 2 epimerase | 2 Amino 4 hydroxy 6 erythro 1 2 3 trihydroxypropyl dihydropteridine triphosphate <-> dihydromonapterin triphosphate | cytosol | 5.1.99. | folX | -
Dihydroneopterin triphosphate pyrophosphatase | 2 Amino 4 hydroxy 6 erythro 1 2 3 trihydroxypropyl dihydropteridine triphosphate + H2O -> Dihydroneopterin monophosphate + H + Diphosphate | cytosol | 3.6.1.67 | nudB or mutT | -
Dihydroneopterin monophosphate dephosphorylase | Dihydroneopterin monophosphate + H2O -> Dihydroneopterin + Phosphate | cytosol | 3.6.1, 3.6.1.- | - | -
dihydroneopterin aldolase | Dihydroneopterin -> 6 hydroxymethyl dihydropterin + Glycolaldehyde | cytosol | - | folB | -
6 hydroxymethyl dihydropterin pyrophosphokinase | 6 hydroxymethyl dihydropterin + ATP -> 6 hydroxymethyl dihydropterin pyrophosphate + AMP + H | cytosol | 2.7.6.3 | folK | -
GTP cyclohydrolase II 25drapp | GTP + 3 H2O -> 2 5 Diamino 6 ribosylamino 4 3H pyrimidinone 5 phosphate + Formate + 2 H + Diphosphate | cytosol | 3.5.4.25 | ribA | -
diaminohydroxyphosphoribosylaminopryrimidine deaminase 25drapp | 2 5 Diamino 6 ribosylamino 4 3H pyrimidinone 5 phosphate + H + H2O -> 5 Amino 6 5 phosphoribosylamino uracil + Ammonium | cytosol | 3.5.4.26 | ribD | -
5 amino 6 5 phosphoribosylamino uracil reductase | 5 Amino 6 5 phosphoribosylamino uracil + H + Nicotinamide adenine dinucleotide phosphate reduced -> 5 Amino 6 5 phosphoribitylamino uracil + NADP+ | cytosol | 1.1.1.193 | ribD | -
pyrimidine phosphatase | 5 Amino 6 5 phosphoribitylamino uracil + H2O -> 4 1 D Ribitylamino 5 aminouracil + Phosphate | cytosol | 3.1.3.-, 3.1.3.104 | - | -
GTP diphosphokinase | ATP + GTP -> AMP + Guanosine 3 diphosphate 5 triphosphate + H | cytosol | 2.7.6.5 | relA | -
guanosine 5 triphosphate 3 diphosphate diphosphatase | Guanosine 3 diphosphate 5 triphosphate + H2O -> H + Phosphate + Guanosine 3 5 bis diphosphate | cytosol | 3.6.1.40 | gpp | -
hydroxyethylthiazole kinase | 4 Methyl 5 2 hydroxyethyl thiazole + ATP -> 4 Methyl 5 2 phosphoethyl thiazole + ADP + H | cytosol | 2.7.1.50 | thiM | -
hydroxymethylpyrimidine kinase ATP | 4 Amino 5 hydroxymethyl 2 methylpyrimidine + ATP -> 4 Amino 2 methyl 5 phosphomethylpyrimidine + ADP + H | cytosol | 2.7.1.49 | thiD or pdxK | -
isochorismate synthase | chorismate <-> Isochorismate | cytosol | 5.4.99.6 | menF | -
isochorismatase | H2O + Isochorismate -> 2 3 Dihydro 2 3 dihydroxybenzoate + Pyruvate | cytosol | 3.3.2.1 | entB | -
Isochorismate Synthase | chorismate -> Isochorismate | cytosol | - | entC | -
3 methyl 2 oxobutanoate hydroxymethyltransferase | 3 Methyl 2 oxobutanoate + H2O + 5 10 Methylenetetrahydrofolate -> 2 Dehydropantoate + 5 6 7 8 Tetrahydrofolate | cytosol | 2.1.2.11 | panB | -
2 dehydropantoate 2 reductase | 2 Dehydropantoate + H + Nicotinamide adenine dinucleotide phosphate reduced -> NADP+ + R Pantoate | cytosol | 1.1.1.169 | panE or ilvC | -
NAD diphosphatase | H2O + NAD+ -> AMP + 2 H + NMN | cytosol | 3.6.1.22 | ligA or nudC | -
nicotinamide nucleotide adenylyltransferase | ATP + H + NMN -> NAD+ + Diphosphate | cytosol | 2.7.7.1 | nadD or nadR | -
nicotinamide nucleotide amidase | H2O + NMN -> Ammonium + Nicotinate D ribonucleotide | cytosol | 3.5.1.42 | - | -
NMN nucleosidase | H2O + NMN -> H + Nicotinamide + alpha D Ribose 5 phosphate | cytosol | 3.2.2.14 | - | -
nicotinamidase | H2O + Nicotinamide -> Nicotinate + Ammonium | cytosol | 3.5.1.19 | pncA | -
NAD kinase | ATP + NAD+ -> ADP + H + NADP+ | cytosol | 2.7.1.23 | nadK | -
NAD nucleosidase | H2O + NAD+ -> ADPribose + H + Nicotinamide | cytosol | 3.2.2.5 | - | -
NADP phosphatase | H2O + NADP+ -> NAD+ + Phosphate | cytosol | 3.1.3.-, 3.1.3.1, 3.1.3.2 | - | -
NAD synthase nh3 | ATP + Deamino NAD + Ammonium -> AMP + H + NAD+ + Diphosphate | cytosol | 6.3.1.5 | nadE | -
thiamine kinase | ATP + Thiamin -> ADP + H + Thiamin monophosphate | cytosol | 2.7.1.89 | thiK | -

Subsystem: Cofactor and Prosthetic Group Biosynthesis